Organism: Arthrobacter sp. (strain FB24)

Sub-pathway: D-xylulose 5-phosphate from L-arabinose (bacterial route)
Step 1 of 3: L-arabinose isomerase, gene araA (Arth_0224), UniProt A0JRF5, EC 5.3.1.4
  beta-L-arabinopyranose = L-ribulose [RHEA:14821]
  Cofactors: Mn(2+)
  Evidence for the pathway: by sequence model

Pathway: L-arabinose degradation via L-ribulose (carbohydrate degradation) in Arthrobacter sp. (strain FB24).
